Relations of Homo sapiens CACNG1 in HumanCyc, through Pathway Commons
The pairs below are inferred automatically from reactions and complexes. Any citations are for those, not for the pair itself.

CACNG1 catalyses a step that follows the step catalysed by SLC24A1; SLC8A3.
CACNG1 catalyses a step that precedes the step catalysed by SLC24A1; SLC8A3.
CACNG1 controls transport of the chemical calcium(2+).